TRPC6-mediated proliferation in bladder cancer
Inhibition of TRPC6 channel suppresses bladder cancer proliferation by disrupting store-operated calcium entry. Jinhui Zha, et al. Sci Rep. 2026;16(NA). PMC13237066, F8

Schematic model of TRPC6-mediated proliferation in bladder cancer. TRPC6 channel regulates cytosolic Ca²⁺ and store-operated calcium entry (SOCE). Pharmacological inhibition of TRPC6 by SAR7334 attenuates Ca²⁺ influx and SOCE, leading to reduced phosphorylation of the PI3K/Akt/mTOR pathway and ultimately suppressing bladder cancer cell proliferation. This model summarizes the key findings of the study
